EC 2.1.1.122: (S)-tetrahydroprotoberberine N-methyltransferase (BRENDA)
Reaction: S-adenosyl-L-methionine + (S)-7,8,13,14-tetrahydroprotoberberine = S-adenosyl-L-homocysteine + cis-N-methyl-(S)-7,8,13,14-tetrahydroprotoberberine
Class: Transferases > Transferring one-carbon groups > Methyltransferases
Synonyms: (S)-tetrahydroprotoberberine cis-N-methyltransferase, (S)-Tetrahydroprotoberberine-cis-N-methyltransferase, Methyltransferase, tetrahydroberberine N-, S-Adenosyl-L-methionine: (S)-7,8,13,14-tetrahydroberberine-cis-N-methyltransferase, S-Adenosyl-L-methionine:tetrahydroberberine-cis-N-methyltransferase, S-adenosyl-L-methionine:tetrahydroprotoberberine cis-N-methyltransferase, S-Adenosylmethionine:tetrahydroberberine-N-methyltransferase, Tetrahydroberberine cis-N-methyltransferase, TNMT
KEGG pathways: Biosynthesis of secondary metabolites; Isoquinoline alkaloid biosynthesis
MetaCyc pathways: chelerythrine biosynthesis; noscapine biosynthesis; sanguinarine and macarpine biosynthesis

O'Keefe, B.R.; Beecher, C.W.W. Isolation and characterization of S-adenosyl-L-methionine:tetrahydroberberibe-cis-N-methyltransferase from suspension cultures of Sanguinaria canadensis L. (1994), Plant Physiol., 105, 395-403.
Organisms: Sanguinaria canadensis
Substrates and products: S-Adenosyl-L-methionine + (S)-7,8,13,14-tetrahydroprotoberberine -> S-Adenosyl-L-homocysteine + cis-N-methyl-(S)-7,8,13,14-tetrahydroprotoberberine; S-Adenosyl-L-methionine + tetrahydrojatrorrhizine -> ?; S-Adenosyl-L-methionine + tetrahydropalmatrubine -> ?
Metals and ions: Mg2+ (slight increase in activity with increasing concentrations of Mg2+ in sodium phosphate buffer, inhibitory in Hepes buffer)
Inhibitors (-): Berberine; Ca2+ (in Hepes buffer, not inhibitory in sodium phosphate buffer); Co2+ (in sodium phosphate buffer and in Hepes buffer); Mg2+ (slight increase in activity with increasing concentrations of Mg2+ in sodium phosphate buffer, inhibitory in Hepes buffer); NEM; S-adenosyl-L-homocysteine; Zn2+ (in sodium phosphate buffer and in Hepes buffer)
KM: 0.0012 mM for S-adenosyl-L-methionine; 0.0021 mM for (S)-7,8,13,14-tetrahydroprotoberberine
Source tissue: cell suspension culture
Subunits: dimer (2 * 39000, SDS-PAGE)
Molecular weight: 39000 Da (2 * 39000, SDS-PAGE); 70000 Da (gel filtration)
pH optimum: 7
pH range: 6.5-8 (pH 6.5: about 55% of maximal activity, pH 8.0: about 65% of maximal activity)
Temperature optimum: 25-30 °C
Temperature range: 15-40 °C (15°C: about 30% of maximal activity, 40°C: about 25% of maximal activity)

Rueffer, M.; Zumstein, G.; Zenk, M.H. Partial purification and properties of S-adenosyl-L-methionine:(S)-tetrahydroprotoberberine-cis-N-methyltransferase from suspension-cultured cells of Eschscholtzia and Corydalis (1990), Phytochemistry, 29, 3727-3733.
Organisms: Corydalis vaginans, Eschscholzia californica
Substrates and products: S-Adenosyl-L-methionine + (S)-7,8,13,14-tetrahydroprotoberberine -> S-Adenosyl-L-homocysteine + cis-N-methyl-(S)-7,8,13,14-tetrahydroprotoberberine [Eschscholzia californica, Corydalis vaginans]; S-adenosyl-L-methionine + (S)-canadine -> ? [Eschscholzia californica, Corydalis vaginans]; S-Adenosyl-L-methionine + (S)-stylopine -> ? [Eschscholzia californica, Corydalis vaginans]
Inhibitors (-): S-adenosyl-L-homocysteine [Eschscholzia californica]
KM: 0.0017 mM for S-adenosyl-L-methionine [Corydalis vaginans]; 0.0031 mM for (S)-Stylopine [Corydalis vaginans]; 0.004 mM for (S)-Stylopine [Eschscholzia californica]; 0.0064 mM for (S)-canadine [Eschscholzia californica]; 0.007 mM for (S)-canadine [Corydalis vaginans]; 0.012 mM for S-adenosyl-L-methionine [Eschscholzia californica]
Localisation: the enzyme is not compartmentalized [Eschscholzia californica]
Source tissue: cell suspension culture [Eschscholzia californica]
Molecular weight: 72000 Da (gel filtration) [Corydalis vaginans]; 78000 Da (gel filtration) [Eschscholzia californica]
pH optimum: 8.9 [Eschscholzia californica]
pH range: 6.6-9.1 (about 50% of maximal activity at pH 6.6 and 9.1) [Eschscholzia californica]
Temperature optimum: 37-40 °C [Eschscholzia californica]
Thermal stability: 20 °C (half-life: 5 days) [Eschscholzia californica]
Storage: -20°C, 20% glycerol, half-life: 5 days [Eschscholzia californica]; 4°C, 20% glycerol, half-life: 10 days [Eschscholzia californica]
Purification: partial [Eschscholzia californica]

Rueffer, M.; Zenk, M.H. S-Adenosyl-L-methionine: (S)-7,8,13,14-tetrahydroberberine-cis-N-methyltransferase, a branch point enzyme in the biosynthesis of benzophenanthridine and protopine alkaloids (1986), Tetrahedron Lett., 27, 5603-5604.
Organisms: Berberis stenophylla, Corydalis vaginans, Fumaria officinalis, Lamprocapnos spectabilis, Papaver somniferum
Substrates and products: S-Adenosyl-L-methionine + (S)-7,8,13,14-tetrahydroprotoberberine -> S-Adenosyl-L-homocysteine + cis-N-methyl-(S)-7,8,13,14-tetrahydroprotoberberine [Papaver somniferum, Lamprocapnos spectabilis, Fumaria officinalis, Berberis stenophylla, Corydalis vaginans]; S-Adenosyl-L-methionine + (S)-stylopine -> ? [Papaver somniferum, Lamprocapnos spectabilis, Fumaria officinalis, Berberis stenophylla]; S-Adenosyl-L-methionine + (S)-stylopine -> ? (at 77% of the activity with (S)-canadine) [Corydalis vaginans]
Molecular weight: 72000 Da (gel filtration) [Corydalis vaginans]
pH optimum: 8 [Corydalis vaginans]

Liscombe, D.K.; Facchini, P.J. Molecular cloning and characterization of tetrahydroprotoberberine cis-N-methyltransferase, an enzyme involved in alkaloid biosynthesis in opium poppy (2007), J. Biol. Chem., 282, 14741-14751.
Organisms: Argemone mexicana, Chelidonium majus, Eschscholzia californica, no activity in Nandina domestica, no activity in Nicotiana tabacum, no activity in Tinospora cordifolia, Papaver bracteatum, Sanguinaria canadensis, Thalictrum flavum, Papaver somniferum
Protein: TNMT (Q108P1) (TNMT (Q108P1): cv. Marianne, opium poppy) [Papaver somniferum]
Substrates and products: dimethoxytetrahydroisoquinoline and methylisoquinolinediol, norlaudanosoline, (R,S)-tetrahydroxyberbine and (S)-scoulerine, or (R,S)-pavine are not accepted as substrates [Papaver somniferum]; S-adenosyl-L-methionine + (R,S)-canadine -> ? [Papaver somniferum]; S-adenosyl-L-methionine + (R,S)-stylopine -> ? [Sanguinaria canadensis, Eschscholzia californica, Papaver somniferum, Chelidonium majus, Papaver bracteatum, Argemone mexicana]; S-adenosyl-L-methionine + (R,S)-stylopine -> ? (strict substrate specificity, protoberberine alkaloids tetrahydroxyberbine and scoulerine, simple isoquinoline, benzylisoquinoline, and pavine alkaloids not accepted as substrates) [Papaver somniferum]; S-adenosyl-L-methionine + (R,S)-tetrahydropalmatine -> ? [Papaver somniferum]; S-adenosyl-L-methionine + (R,S)-tetrahydropalmatine -> ? (used for product identification) [Papaver somniferum]; S-Adenosyl-L-methionine + (S)-stylopine -> ? [Papaver somniferum]
Metals and ions: Mg2+ (no effect on activity) [Papaver somniferum]
Activators (+): induced by elicitor prepared from mycelia of Botrytis cinerea [Papaver somniferum, Papaver bracteatum]
Inhibitors (-): Ca2+ (inhibits activity by 62%, inhibition prevented by inclusion of 10 mM EDTA; inhibits TNMT activity by 62%, can be prevented by the inclusion of EDTA) [Papaver somniferum]; Co2+ (inhibits activity by 71%, inhibition prevented by inclusion of 10 mM EDTA; inhibits TNMT activity by 71%, can be prevented by the inclusion of EDTA) [Papaver somniferum]; Mn2+ (inhibits activity by 41%, inhibition prevented by inclusion of 10 mM EDTA; inhibits TNMT activity by 41%, can be prevented by the inclusion of EDTA) [Papaver somniferum]; not inhibited by MgCl2 [Papaver somniferum]; Ni2+ (inhibits activity by 72%, inhibition prevented by inclusion of 10 mM EDTA; inhibits TNMT activity by 72%, can be prevented by the inclusion of EDTA) [Papaver somniferum]
KM: 0.0006 mM for (S)-Stylopine [Papaver somniferum]; 0.0006 mM for (R,S)-stylopine (varying concentration from 0.5 to 32 microM at a saturating concentration of 20 microM of S-adenosyl-L-methionine) [Papaver somniferum]; 0.0115 mM for S-adenosyl-L-methionine [Papaver somniferum]; 0.0115 mM for S-adenosyl-L-methionine (varying concentration from 0.625 to 40 microM, at a saturating concentration of 50 microM of (R,S)-stylopine) [Papaver somniferum]
Specific activity: phylogenetic analysis to examine possible evolutionary relationships, strict substrate specificity of recombinant enzyme, expression induced in cultured cells after treatment with a fungal elicitor [Papaver somniferum]
Localisation: cytosol [Papaver somniferum]
Source tissue: cell culture (elicitor treatment) [Papaver somniferum]; flower bud (TNMTgene transcripts at lower levels, but lower levels of TNMT activity) [Papaver somniferum]; leaf (TNMTgene transcripts to a lesser extent, but highest levels of TNMT activity) [Papaver somniferum]; root (TNMTgene transcripts most abundantly, but lower levels of TNMT activity) [Papaver somniferum]; seedling (neither TNMT transcripts nor enzyme activity in seedlings 1 day after seed inbibition, whereas both TNMT transcript levels and enzyme activity 4 days after inbibition, remaining relatively constant during seedling growth) [Papaver somniferum]; seedling (transcripts and enzyme activity in) [Papaver somniferum]; stem (TNMTgene transcripts at lower levels, but highest levels of TNMT activity) [Papaver somniferum]; whole plant (transcripts and enzyme activity in) [Papaver somniferum]
Molecular weight: 48000 Da [Papaver somniferum]
pH optimum: 7.5 [Papaver somniferum]; 7.5 (determined by using 100 mM sodium phosphate (pH 5-7) and 100 mM Tris-HCl (pH 7-9) containing 12 mM beta-mercaptoethanol) [Papaver somniferum]
pH range: 5-9 (recombinant protein, half-maximal activity estimated at pH 6.8 and 8.2) [Papaver somniferum]
Temperature optimum: 37 °C [Papaver somniferum]; 37 °C (assay at) [Papaver somniferum]
Temperature range: 4-50 °C (recombinant protein, half-maximal activity estimated at 12°C and 47°C) [Papaver somniferum]
Cloning: Escherichia coli strain ER2566 pLysS transformed with pTNMT plasmid [Papaver somniferum]; expressed in Escherichia coli ER2566 pLysS cells, pRSETB vector [Papaver somniferum]
Purification: by nickel affinity chromatography [Papaver somniferum]; recombinant protein, gel filtration and SDS-PAGE [Papaver somniferum]
Application: low TNMT activity [Thalictrum flavum]
Names used: (S)-tetrahydroprotoberberine cis-N-methyltransferase [Sanguinaria canadensis, Eschscholzia californica, Papaver somniferum, Chelidonium majus, Papaver bracteatum, Thalictrum flavum, Argemone mexicana]; S-adenosyl-L-methionine:tetrahydroprotoberberine cis-N-methyltransferase [Sanguinaria canadensis, Eschscholzia californica, Papaver somniferum, Chelidonium majus, Papaver bracteatum, Thalictrum flavum, Argemone mexicana]; TNMT [Sanguinaria canadensis, Eschscholzia californica, Papaver somniferum, Chelidonium majus, Papaver bracteatum, Thalictrum flavum, Argemone mexicana]